MNXR198535: (24S)-cholest-5-ene-3beta,7alpha,24-triol:NAD+ 3-oxidoreductase

Reaction: NADH (MNXM10) + 7alpha,24-Dihydroxy-4-cholesten-3-one (MNXM1363732) + H(+) (MNXM1) = (24S)-7alpha-dihydroxycholesterol (MNXM1104855) + NAD(+) (MNXM8)
Mass and charge balanced.
Compounds:
- NADH (MNXM10; chebi:57945), C21H27N7O14P2, charge -2, SMILES NC(=O)C1=CN([C@@H]2O[C@H](COP(=O)([O-])OP(=O)([O-])OC[C@H]3O[C@@H](N4C=NC5=C4N=CN=C5N)[C@H](O)[C@@H]3O)[C@@H](O)[C@H]2O)C=CC1
- 7alpha,24-Dihydroxy-4-cholesten-3-one (MNXM1363732; seedM:cpd17474), C27H44O3, charge 0, SMILES CC(C)C(O)CC[C@@H](C)[C@H]1CC[C@H]2[C@@H]3[C@H](O)CC4=CC(=O)CC[C@]4(C)[C@@H]3CC[C@]12C
- H(+) (MNXM1; mnx:PROTON), H, charge 1, SMILES [H+]
- (24S)-7alpha-dihydroxycholesterol (MNXM1104855; chebi:37640), C27H46O3, charge 0, SMILES CC(C)[C@@H](O)CC[C@@H](C)[C@H]1CC[C@H]2[C@@H]3[C@H](O)C=C4C[C@@H](O)CC[C@]4(C)[C@H]3CC[C@]12C
- NAD(+) (MNXM8; chebi:57540), C21H26N7O14P2, charge -1, SMILES NC(=O)C1=CC=C[N+]([C@@H]2O[C@H](COP(=O)([O-])OP(=O)([O-])OC[C@H]3O[C@@H](N4C=NC5=C4N=CN=C5N)[C@H](O)[C@@H]3O)[C@@H](O)[C@H]2O)=C1
EC numbers: 1.1.1.181 (cholest-5-ene-3beta,7alpha-diol 3beta-dehydrogenase)

The same reaction in each source database:
- ModelSEED rxn14319 ((24S)-cholest-5-ene-3beta,7alpha,24-triol:NAD+ 3-oxidoreductase; R08721): NAD + (24S)-Cholest-5-ene-3beta,7alpha,24-triol = NADH + H+ + 7alpha,24-Dihydroxy-4-cholesten-3-one
